DTTP biosynthesis in Streptococcus pyogenes serotype M12 (strain MGAS9429)

Class: Pyrimidine metabolism

Member: Thymidylate synthase, gene thyA (MGAS9429_Spy0744), UniProt Q1JM80, EC 2.1.1.45
  dUMP + (6R)-5,10-methylene-5,6,7,8-tetrahydrofolate = 7,8-dihydrofolate + dTMP [RHEA:12104]
  Location: Cytoplasm
  Evidence for the pathway: by sequence model
